Dicumarol Action Pathway (SMP0000270, PW000313)

Organism: Homo sapiens
Category: Metabolite Pathway / Drug Action

Reactions and transport:
1. Coagulation factor V (F5) => Coagulation factor V (F5) (the change is not specified); catalyst: Prothrombin (F2); EC 3.4.21.5; in Extracellular Space
2. Coagulation factor VIII (F8) => Coagulation factor VIII (F8) (the change is not specified); catalyst: Prothrombin (F2); EC 3.4.21.5; in Extracellular Space
3. Coagulation factor X (F10) => Coagulation factor X (F10) (the change is not specified); catalyst: Tenase complex (F8, F9), Tissue factor:Coagulation factor VIIa (F7, F3); EC 3.4.21.22; in Extracellular Space
4. Prothrombin (F2) => Prothrombin (F2) (the change is not specified); in Extracellular Space
5. Coagulation factor XI (F11) => Coagulation factor XI (F11) (the change is not specified); catalyst: Coagulation factor XII (F12); EC 3.4.21.38
6. Coagulation factor IX (F9) => Coagulation factor IX (F9) (the change is not specified); catalyst: Coagulation factor XI (F11); EC 3.4.21.27; in Extracellular Space
7. Plasminogen (PLG) => Plasminogen (PLG) (the change is not specified); catalyst: Tissue-type plasminogen activator (PLAT); EC 3.4.21.68; in Extracellular Space
8. Fibrinogen (FGA, FGB, FGG) => Fibrin (loose) (FGA, FGB, FGG); catalyst: Prothrombin (F2); EC 3.4.21.5; in Extracellular Space
9. Fibrin (loose) (FGA, FGB, FGG) => Fibrin (mesh) (FGA, FGB, FGG); catalyst: Coagulation factor XIIIa (F13B, F13A1); EC 2.3.2.13; in Extracellular Space
10. Fibrin (mesh) (FGA, FGB, FGG) => Fibrin degradation products (FGA, FGB, FGG); catalyst: Plasminogen (PLG); EC 3.4.21.7; in Extracellular Space
11. Precursors of Prothrombin and coagulation factors VII, IX, ad X (F2) => Prothrombin and coagulation factors VII, IX and X (F2); catalyst: Vitamin K-dependent gamma-carboxylase (GGCX); EC 4.1.1.90; in Extracellular Space
12. Transport: Prothrombin and coagulation factors VII, IX and X (F2) => Prothrombin and coagulation factors VII, IX and X (F2)
13. Vitamin K1 2,3-epoxide => Reduced Vitamin K (phylloquinone); catalyst: Vitamin K epoxide reductase complex subunit 1 (VKORC1); EC 1.1.4.1
14. Reduced Vitamin K (phylloquinone) => Vitamin K1 2,3-epoxide; catalyst: Vitamin K-dependent gamma-carboxylase (GGCX); EC 4.1.1.90

Regulation:
Activation (+): Collagen alpha-1(I) chain (COL1A1) [Extracellular Space]; Coagulation factor XII (F12) [Extracellular Space]; XII activated to XIIa by Collagen
Activation (+): Coagulation factor XII (F12) [Extracellular Space]; XII activated to XIIa by Plasma kallikrein; Plasma kallikrein (KLKB1) [Extracellular Space]
Activation (+): Coagulation factor XII (F12) [Extracellular Space]; Plasma prekallikrein activated to Plasma kallikrein by XIIa; Plasma kallikrein (KLKB1) [Extracellular Space]; Plasma kallikrein (KLKB1)
Activation (+): Coagulation factor XIII B chain (F13B); Coagulation factor XIIIa (F13B, F13A1); Coagulation factor XIII A chain (F13A1); Coagulation factor XIII A and B activate to Coagulation factor XIIIa
Inhibition (-): Dicumarol inhibition of Vitamin K epoxide reductase complex subunit 1; Vitamin K epoxide reductase complex subunit 1 (VKORC1) [Endoplasmic Reticulum Membrane]; Dicumarol [Endoplasmic Reticulum Membrane]
Activation (+): Tissue factor:Coagulation factor VIIa (F7, F3); Coagulation factor VII (F7); Tissue factor (F3); Activate Coagulatin factor VII to VIIa by binding to Tissue Factor

Linked pathways:
XII activated to XIIa by Collagen; XII activated to XIIa by Plasma kallikrein; Plasma prekallikrein activated to Plasma kallikrein by XIIa; Activate Coagulatin factor VII to VIIa by binding to Tissue Factor; Dicumarol inhibition of Vitamin K epoxide reductase complex subunit 1; Coagulation factor XIII A and B activate to Coagulation factor XIIIa

Proteins:
Coagulation factor V (F5, P12259); Fibrinogen gamma chain (FGG, P02679); Coagulation factor VIII (F8, P00451); Coagulation factor IX (F9, P00740); Tissue factor (F3, P13726); Collagen alpha-1(I) chain (COL1A1, P02452); Plasminogen (PLG, P00747); Coagulation factor X (F10, P00742); Vitamin K epoxide reductase complex subunit 1 (VKORC1, Q9BQB6); Coagulation factor VII (F7, P08709); Coagulation factor XII (F12, P00748); Coagulation factor XIII A chain (F13A1, P00488); Precursors of Prothrombin and coagulation factors VII, IX, ad X (F2, P00734); Prothrombin and coagulation factors VII, IX and X (F2, P00734); Coagulation factor XI (F11, P03951); Prothrombin (F2, P00734); Plasma kallikrein (KLKB1, P03952); Tissue-type plasminogen activator (PLAT, P00750); Coagulation factor XIII B chain (F13B, P05160); Fibrinogen alpha chain (FGA, P02671); Fibrinogen beta chain (FGB, P02675); Vitamin K-dependent gamma-carboxylase (GGCX, P38435)

Metabolites:
Dicumarol; Reduced Vitamin K (phylloquinone); Vitamin K1 2,3-epoxide

Summary:
Dicumarol (also known as bishydroxycoumarin) is an anticoagulant that inhibit the liver enzyme vitamin K reductase, which cause Vitamin K1 2,3-epoxide could not be catalyzed by vitamin K reductase to form vitamin KH2, the reduced form of vitamin K. Vitamin K-dependent coagulation factors (II, VII, IX, and X) requires its cofactor, vitamin K to facilitate the activation and gamma-carboxylation. Inhibition of vitamin K reductase results in reduced concentration of vitamin KH2, which will ultimately lead to decreased coagulability of the blood and reduced cleavage of fibrinogen into fibrin.

References:
PMID 18520712, PMID 12173205, PMID 14765194, PMID 20946155, PMID 14765195, PMID 2888762, PMID 15372022, PMID 3754331, PMID 9443882, PMID 2843432, PMID 2339700, PMID 3521732, PMID 11031105, PMID 14702039